MNXR161432: Phospholipid: diacylglycerol acyltransferase (16:1(9Z)/14:0/16:1(9Z))

Reaction: 1,2-Diacyl-sn-glycerol(16:1(9Z)/14:0) + Phosphatidylethanolamine(20:5(5Z,8Z,11Z,14Z,17Z)/16:1(9Z)) = 1-20:5(5Z,8Z,11Z,14Z,17Z)-2-lysophosphatidylethanolamine + Triacylglycerol (16:1(9Z)/14:0/16:1(9Z))
Not balanced or not checked.

The same reaction in each source database:
- BiGG PLDAGAT_HDE_MYRS_HDE_PE_14_c (Phospholipid: diacylglycerol acyltransferase (16:1(9Z)/14:0/16:1(9Z))): 1-20:5(5Z,8Z,11Z,14Z,17Z)-2-lysophosphatidylethanolamine + Triacylglycerol (16:1(9Z)/14:0/16:1(9Z)) = 1,2-Diacyl-sn-glycerol(16:1(9Z)/14:0) + Phosphatidylethanolamine(20:5(5Z,8Z,11Z,14Z,17Z)/16:1(9Z))
